UDP-N-acetylenolpyruvoylglucosamine reductase (murB, b3972, UniProt P08373); also called UDP-N-acetylmuramate dehydrogenase

Organism: Escherichia coli K-12 MG1655
EC: 1.3.1.98
Location: Cytoplasm (Probable)
General function: Involved in flavin adenine dinucleotide binding
Specific function: Cell wall formation

Pathways
Amino sugar and nucleotide sugar metabolism (ec00520); Peptidoglycan biosynthesis (ec00550)

Metabolites
Hydrogen ion; NAD; NADH; NADP; NADPH; UDP-N-Acetyl-3-(1-carboxyvinyl)-D-glucosamine; UDP-N-acetyl-α-D-glucosamine-enolpyruvate; UDP-N-acetyl-α-D-muramate; UDP-N-Acetylmuraminate

Gene Ontology
Function: adenyl nucleotide binding; binding; catalytic activity; FAD or FADH2 binding; nucleoside binding; oxidoreductase activity; oxidoreductase activity, acting on CH-OH group of donors; oxidoreductase activity, acting on the CH-OH group of donors, NAD or NADP as acceptor; purine nucleoside binding; UDP-N-acetylmuramate dehydrogenase activity
Process: aminoglycan metabolic process; carbohydrate metabolic process; glycosaminoglycan metabolic process; metabolic process; oxidation reduction; peptidoglycan biosynthetic process; peptidoglycan metabolic process; polysaccharide metabolic process; primary metabolic process

References
PMID 8448160, PMID 8805513, PMID 9020778, PMID 8265357, PMID 9278503, PMID 7028991, PMID 9150408, PMID 16738553, PMID 3899863, PMID 1311302